A KEGG ortholog group

The ortholog described above: DNA ligase B
KEGG ortholog K29285
Symbol: ligB, dnl1
EC: 6.5.1.1
